# GCN4 regulon (part 9 of 13)

Organism: Saccharomyces cerevisiae S288c
Source: YEASTRACT+
Targets: 6617 genes: 1210 with DNA binding evidence, 6584 with expression evidence, 1177 with both
Sign: positive means that the factor raises the gene's expression

TES1, CPA2, PTR2, AAT2, YPS1, SAM1, YLR302C, MET17, CAR2, FET3, ARG7, YMR085W, SNZ1, LAF1, ILV2, ADE4, ADH6, LEU4, ARG1, ODC2, TPO4, FIT3, DIP5, CAR1, ASN1,
CYS3

RNA-seq analysis - WT vs TF Deletion (indirect evidence; Walvekar 2018, PMID 30354837). Strain CEN.PK. Condition: Cells were grown in RM (1% yeast extract, 2% peptone, and 2% lactate) with repeated dilutions (∼36 h). Transcription factor gene deletion. Genes positively regulated (51):
ADH5, ARO4, MAL31, HIS4, GGC1, ARO3, BAP3, ARO1, HOM2, PDR15, DLD3, SIT1, GCN4, HOM3, ALD5, FTR1, ARO5, TRP5, MTL1, ADE3, ARN1, MUP3, ARG4, THR1, ILV3,
TES1, CPA2, PTR2, AAT2, YPS1, SAM1, YLR302C, MET17, CAR2, FET3, ARG7, YMR085W, SNZ1, LAF1, ILV2, ADE4, ADH6, LEU4, ARG1, ODC2, TPO4, FIT3, DIP5, CAR1, ASN1,
CYS3

RNA-seq - wt vs TF mutant (indirect evidence; Walvekar 2018, PMID 30354837). Strain CEN.PK. Condition: RM (1% yeast extract, 2% peptone, and 2% lactate) medium grown cells shifted to MM (0.17% yeast nitrogen base without amino acids, 0.5% ammonium sulfate, and 2% lactate) medium with methionine supplementation. Genes negatively regulated (87):
YBR190W, PAU24, RDS1, YDL162C, RPL13A, YDL062W, HXT7, HXT6, MFA1, YDR521W, YDR535C, HHY1, PMP2, MEI4, RPL34A, YFL067W, RPL22B, RPL2A, YFR056C, COS12, YGL102C, YGR051C, RPL11B, TPO2, YGR176W,
YGR265W, YGR293C, YRF1-3, YHL041W, DOG1, YHR145C, MNL1, YHR214W-A, COX5B, RPS24B, PRM2, VTH2, YJL169W, RPS21B, YJL135W, YJL107C, YKR012C, RPS21A, YLL059C, YLL053C, RPL8B, RPL15A, BUD28, YLR112W, RPS28B,
YLR339C, RPS29A, YLR400W, TDA5, IMD4, RPS17A, YMR057C, ASC1, YMR193C-A, YMR194C-A, YMR304C-A, YNL162W-A, YNL143C, YNL028W, NOG2, COS10, YOR300W, YOR309C, YOR318C, YPL142C, YPL068C, YPR016W-A, RPL43A, YPR044C, RPL11A,
PAU7, KTD1, DFP2, YAR030C, YAR061W, YBL073W, YBR182C-A, YHR213W-A, YKL068W-A, YLR264C-A, YHR213W-B, YOR192C-C

RNA-seq - wt vs TF mutant (indirect evidence; Srinivasan 2020, PMID 33378328). Strain CEN.PK. Condition: Cells cultured for 1h in MM medium (Yeast Nitrogen Base with glucose as a carbon source) + Met (2mM methionine). Genes positively regulated (78):
YBR089W, YBR144C, PYC2, YCL042W, LEU2, YCR013C, FMP16, YDR154C, HXT6, SDH6, YDR426C, HXT13, YEL045C, YGL218W, AGA2, YGR018C, ACB1, TDH3, PCL5, BAT1, COX5B, MAM33, TDH2, YKL153W, COX17,
MRPL39, YMR173W-A, PAI3, SIP18, YMR321C, SNO4, RFA2, YNL184C, TOM7, PBI2, EGO4, RSM19, YNR068C, BSC5, HXT17, YOL150C, DDR2, YOR121C, YOR200W, HIS3, YOR203W, YOR302W, HSP33, YOR392W, YAH1,
YPL251W, ATG41, RTC6, UBP16, YPR059C, YPR099C, YPR123C, SSA1, HTA2, YJL067W, COA3, YJL052C-A, YJR027W, SPO24, YAL016C-B, YGR161W-C, YCL048W-A, YEL050W-A, YER068C-A, YER088C-A, YER090C-A, YFL013W-A, YFR052C-A, YHR028W-A, YHR182C-A,
YIR036W-A, YNL103W-A, YOR073W-A

RNA-seq analysis - WT vs TF Deletion (indirect evidence; Srinivasan 2020, PMID 33378328). Strain CEN.PK. Condition: Glucose medium - Overexpression media lacked leucine to ensure plasmid selection. The cultures were grown in glucose medium for 70 h. Genes negatively regulated (762):
TIM12, PBY1, TKL2, CBP6, TPS1, ATG14, OPY1, YBR138C, ATG42, ARA1, ICS2, EXO5, YPC1, KTR4, LDH1, YBR209W, MET8, ATG12, TDP1, VHC1, BIT2, HSM3, DUG2, YBR287W, VBA2,
SUL1, PCA1, YCL065W, PBN1, GLK1, ATG22, HBN1, KCC4, YCR001W, DFP3, ADP1, RBK1, RRT12, HCM1, ATG15, TRX3, HMRA2, ADY3, HBT1, FMP45, PRR2, RTN2, YDL199C, NUS1, UGX2,
MSH5, ATG9, CRD1, HNT1, YDL124W, SNA4, CYK3, ATG20, TMA17, SNU23, RAM1, NUR1, YET3, RAD59, MRX9, DIA3, GPD1, ERP3, GRX6, PTC1, MCD1, NTH1, RCR2, RAD57, YDR010C,
PSF1, MLG1, GCV1, NRG1, DBF4, AIM7, DOA4, IPT1, SNF11, SHU2, STN1, AFR1, VTC5, ARP10, ALT2, APC4, KIN1, EKI1, SSY1, HSP42, ARG82, REF2, RAV2, COQ4, YDR209C,
CRF1, PCF11, PAM1, MET32, CHL4, RMD5, DIN7, AKR1, CCC2, DPP1, SSD1, IPK1, YFT2, IRC3, MSN5, ATP22, GGA1, CTS2, ARO10, MUS81, IAT4, ADE8, THI74, YHP1, PPN1,
PFA5, SLD5, PKH1, SAM2, LPP1, SDH7, EMI1, APA2, PAD1, RMD6, SIT1, PRB1, MCM3, ECM10, YEL023C, NPP2, VAC8, VAB2, YEA4, EDC2, HVG1, YEN1, MXR1, SPO73, PET117,
PCL6, RNR1, YER076C, MET6, IES5, TSC11, RAD51, SWI4, SPR6, SLX8, PMD1, BUR6, ISC10, DDI3, AAD6, AGP3, AQY3, ALR2, RIM15, STE2, EPL1, PAU5, YFL019C, YFL015C, HSP12,
YFL012W, YFH7, FAR7, CMK1, ECO1, PTR3, MET10, HXK1, YGL262W, YPS5, HFM1, RMR1, ANK1, VID30, KIP3, HOS2, IME4, STR3, MND1, SAE2, AIM14, AMS1, SOH1, MON1, GPG1,
VPS73, USE1, MIY3, GEP7, ALG13, OCH1, PNC1, VIR1, MPO1, RPN14, ERP6, MSB2, EAT1, MUP1, GID10, PEX8, PIL1, CTT1, DBF2, CLB6, YGR111W, DAM1, YGR127W, YGR130C, PEX4,
SKN1, GPC1, GTO1, CYS4, PTI1, CHO2, PEX35, ATF2, XKS1, PMT6, YGR201C, SLI1, RTA1, TOS2, PET54, AZR1, AMA1, KEL2, YAP1802, SOL4, COQ6, GND2, UPA1, DFP4, YHL042W,
ARN1, MUP3, VMR1, RIM4, AIM17, APM2, YHL017W, ETP1, YHL008C, NEM1, ERG11, SOD2, YSC84, YHR022C, SLT2, BRL1, GIC1, PPE1, KSP1, RTC3, MSR1, PAL2, BIG1, GRE3, YPT35,
TRR2, ERP5, YHR112C, APE4, NDT80, ARO9, SPS100, LAM1, TDA11, ATG7, CTR2, FMO1, MDM31, AIM18, SOA1, YIL163C, POT1, AXL2, OM45, CSM2, AYR1, QDR2, POR2, SDP1, PFK26,
SLM1, SGA1, FMC1, FYV10, YIL089W, AVT7, AIM19, YIL086C, VID28, BAR1, PDR11, YIA6, EGH1, VLD1, MET28, YAP5, DAL4, YPS6, YIR042C, OPT1, MBB1, ELO1, CDC6, SWE1, CPS1,
ASG7, SET2, TPK1, YJL163C, FMP33, FAR1, FBP26, ROQ1, YJL132W, ASF1, IME2, SET4, GSH1, LSB6, PET130, TPH3, CYR1, SAG1, MET3, GPI14, RBH2, MLO127, VPS55, KCH1, APS2,
CBF1, MNN14, NTA1, YJR096W, LIH1, ABM1, VPS70, MET5, HOM6, AAD10, MPH3, MCH2, FRE2, COS9, MNN4, HYM1, MRP49, KDX1, NNR2, MRP8, RCI50, SSH4, DGR2, PRR1, SLD2,
YKL107W, YPF1, CWP1, YJU2, YKL091C, CUE2, YKL070W, YET1, MNR2, UGP1, CCE1, BYE1, MET14, OSH6, FPT1, YPT52, YKR015C, HEL1, FMP46, MET1, MSA2, SRL3, FLO10, GEX2, MHT1,
GTT2, HSU1, JLP1, YLL056C, YCT1, AQY2, UBI4, YEH1, YLR001C, SSK1, TEN1, PML1, YLR031W, SMF3, YLR036C, MLO50, SHM2, XYL2, BOS1, GEP5, SUL2, CHA4, CDC45, SRN2, TIS11,
ACF2, GID11, PCD1, SHH4, PUS5, TAG1, TFS1, YLR179C, SAM1, NCW2, YLR225C, CSC1, SYM1, HAP1, YLR257W, GSY2, DCS1, MCM5, EXG1, HRI1, YLR302C, MET17, SPH1, REC102, YLR345W,
DIC1, LUG1, NMD4, GRX8, PSY3, NAM2, CST9, VPS33, BDF1, BLS1, VPS36, ATG23, CAR2, SST2, PDP3, MSC1, NAB6, BUL2, COQ5, TSL1, AIM33, YML083C, SML1, CYB2, AIM32,
YMD8, YOX1, YML018C, RAD33, VRL1, ADI1, ANY1, ERG5, SPO20, MSS1, RSF1, EIS1, MSN2, KAR5, AVO2, MOT3, TVP18, VPS20, CTF18, YMR090W, YMR103C, YPK2, PGM2, MYO5, HFD1,
YMR114C, SPC24, SHH3, ASI1, REC114, PSO2, FDO1, LDO16, YMR155W, TPP1, ATG16, SPT21, CTL1, RGM1, ADD37, GCV2, YMR196W, VTI1, CIK1, FUS2, GAD1, YMR253C, ROY1, YMR262W, YMR265C,
PRM15, ATR2, YKU70, DYN3, ATM1, FKS3, YMR316C-B, RIM21, MSB3, PCL1, PRM1, MET2, SIP3, FOL1, NRD1, MPA43, ZWF1, YTP1, CNM67, VID27, MER1, SLZ1, DUG3, PSD1, ASI2,
YNL115C, INP52, PHO23, APP1, YNL092W, PMS1, EOS1, MSK1, MTQ1, SSN8, HEF3, YNL011C, PET8, ATO2, COQ2, AGA1, FPK1, YNR061C, AAD15, BDS1, YOL163W, YOL162W, CSS3, FRE7, BSC6,
HRT1, VPS68, SMF1, PTH4, MSB4, SHR5, INO4, YOL107W, COQ3, MSH2, YOL085C, ATG34, ATG19, MET22, MAM3, THI20, MSE1, IFM1, TOS7, ESC8, HRD1, CSI2, PHO80, DNL4, ROD1,
YOR019W, DDL1, HST3, DFG16, HMS1, EXO1, AKR2, SHE4, PEP12, RSB1, VHS3, ASE1, YNG1, MSA1, SKI7, DIA2, YOR097C, PIN2, TFC7, RGA1, VPS17, SIA1, ATG40, PDR5, PNS1,
DCS2, MPC54, DCI1, FYV12, GSP2, YOR186W, PTP2, ISU2, MOD5, RIM20, YOR292C, MBF1, RRG7, MRS2, MEK1, PDE2, SCP1, ALD4, ATF1, RDR1, FRE3, FRE5, PHR1, YOR389W, FEX1,
ERR2, FEX2, YPL277C, SAM3, PBI1, THI21, YPL257W, ENV7, GRE1, FMP40, YPL216W, HRR25, TPK2, OXR1, UIP4, MRX4, ATG29, MLH3, YPL162C, BEM4, PEP4, RAD53, PPT2, COX11, RNY1,
HOS3, EEB1, LCL1, LEE1, KTR6, VPS16, MET31, CTF19, IRC15, HST2, NCR1, LSP1, ULA1, SNF8, HAL1, YPR014C, ATH1, SEC8, YPR064W, YPR078C, MRL1, NVJ2, GLD1, RGC1, URN1,
GPH1, MET16, NUT2, JIP5, YPR172W, CSA1, GDB1, AQY1, OPT2, YPR195C, ARR2, BDH1, GPB2, PEX22, FLC2, GIP4, FRT2, CYS3, SWD1, DFP1, MRX3, ATG8, PRX1, YEL1, SEC17,
ERD2, YBL029W, RRN10, MCM2, YBR012C, GAL7, POA1, CHS3, SCO2, EDS1, SCO1, CST26, RFS1, YBR053C, MRX18, MUM2, NRG2, ALG14, YBR071W, HSP26, ECM8, SLM4, TOK1, EXO70, YJL070C,
BNA3, YHC3, IKS1, IRC8, GYP6, MAD2, NFT1, CSH1, GIP2, YMR008C-A, YJR107C-A, YIL082W

RNA-seq analysis - WT vs TF Deletion (indirect evidence; Srinivasan 2020, PMID 33378328). Strain CEN.PK. Condition: YPD grown cells were pelleted and washed once with MM. Washed cells were shifted to MM media and cells remained in this medium for ~1 hr. Transcription factor gene deletion. Genes negatively regulated (762):
TIM12, PBY1, TKL2, CBP6, TPS1, ATG14, OPY1, YBR138C, ATG42, ARA1, ICS2, EXO5, YPC1, KTR4, LDH1, YBR209W, MET8, ATG12, TDP1, VHC1, BIT2, HSM3, DUG2, YBR287W, VBA2,
SUL1, PCA1, YCL065W, PBN1, GLK1, ATG22, HBN1, KCC4, YCR001W, DFP3, ADP1, RBK1, RRT12, HCM1, ATG15, TRX3, HMRA2, ADY3, HBT1, FMP45, PRR2, RTN2, YDL199C, NUS1, UGX2,
MSH5, ATG9, CRD1, HNT1, YDL124W, SNA4, CYK3, ATG20, TMA17, SNU23, RAM1, NUR1, YET3, RAD59, MRX9, DIA3, GPD1, ERP3, GRX6, PTC1, MCD1, NTH1, RCR2, RAD57, YDR010C,
PSF1, MLG1, GCV1, NRG1, DBF4, AIM7, DOA4, IPT1, SNF11, SHU2, STN1, AFR1, VTC5, ARP10, ALT2, APC4, KIN1, EKI1, SSY1, HSP42, ARG82, REF2, RAV2, COQ4, YDR209C,
CRF1, PCF11, PAM1, MET32, CHL4, RMD5, DIN7, AKR1, CCC2, DPP1, SSD1, IPK1, YFT2, IRC3, MSN5, ATP22, GGA1, CTS2, ARO10, MUS81, IAT4, ADE8, THI74, YHP1, PPN1,
PFA5, SLD5, PKH1, SAM2, LPP1, SDH7, EMI1, APA2, PAD1, RMD6, SIT1, PRB1, MCM3, ECM10, YEL023C, NPP2, VAC8, VAB2, YEA4, EDC2, HVG1, YEN1, MXR1, SPO73, PET117,
PCL6, RNR1, YER076C, MET6, IES5, TSC11, RAD51, SWI4, SPR6, SLX8, PMD1, BUR6, ISC10, DDI3, AAD6, AGP3, AQY3, ALR2, RIM15, STE2, EPL1, PAU5, YFL019C, YFL015C, HSP12,
YFL012W, YFH7, FAR7, CMK1, ECO1, PTR3, MET10, HXK1, YGL262W, YPS5, HFM1, RMR1, ANK1, VID30, KIP3, HOS2, IME4, STR3, MND1, SAE2, AIM14, AMS1, SOH1, MON1, GPG1,
VPS73, USE1, MIY3, GEP7, ALG13, OCH1, PNC1, VIR1, MPO1, RPN14, ERP6, MSB2, EAT1, MUP1, GID10, PEX8, PIL1, CTT1, DBF2, CLB6, YGR111W, DAM1, YGR127W, YGR130C, PEX4,
SKN1, GPC1, GTO1, CYS4, PTI1, CHO2, PEX35, ATF2, XKS1, PMT6, YGR201C, SLI1, RTA1, TOS2, PET54, AZR1, AMA1, KEL2, YAP1802, SOL4, COQ6, GND2, UPA1, DFP4, YHL042W,
ARN1, MUP3, VMR1, RIM4, AIM17, APM2, YHL017W, ETP1, YHL008C, NEM1, ERG11, SOD2, YSC84, YHR022C, SLT2, BRL1, GIC1, PPE1, KSP1, RTC3, MSR1, PAL2, BIG1, GRE3, YPT35,
TRR2, ERP5, YHR112C, APE4, NDT80, ARO9, SPS100, LAM1, TDA11, ATG7, CTR2, FMO1, MDM31, AIM18, SOA1, YIL163C, POT1, AXL2, OM45, CSM2, AYR1, QDR2, POR2, SDP1, PFK26,
SLM1, SGA1, FMC1, FYV10, YIL089W, AVT7, AIM19, YIL086C, VID28, BAR1, PDR11, YIA6, EGH1, VLD1, MET28, YAP5, DAL4, YPS6, YIR042C, OPT1, MBB1, ELO1, CDC6, SWE1, CPS1,
ASG7, SET2, TPK1, YJL163C, FMP33, FAR1, FBP26, ROQ1, YJL132W, ASF1, IME2, SET4, GSH1, LSB6, PET130, TPH3, CYR1, SAG1, MET3, GPI14, RBH2, MLO127, VPS55, KCH1, APS2,
CBF1, MNN14, NTA1, YJR096W, LIH1, ABM1, VPS70, MET5, HOM6, AAD10, MPH3, MCH2, FRE2, COS9, MNN4, HYM1, MRP49, KDX1, NNR2, MRP8, RCI50, SSH4, DGR2, PRR1, SLD2,
YKL107W, YPF1, CWP1, YJU2, YKL091C, CUE2, YKL070W, YET1, MNR2, UGP1, CCE1, BYE1, MET14, OSH6, FPT1, YPT52, YKR015C, HEL1, FMP46, MET1, MSA2, SRL3, FLO10, GEX2, MHT1,
GTT2, HSU1, JLP1, YLL056C, YCT1, AQY2, UBI4, YEH1, YLR001C, SSK1, TEN1, PML1, YLR031W, SMF3, YLR036C, MLO50, SHM2, XYL2, BOS1, GEP5, SUL2, CHA4, CDC45, SRN2, TIS11,
ACF2, GID11, PCD1, SHH4, PUS5, TAG1, TFS1, YLR179C, SAM1, NCW2, YLR225C, CSC1, SYM1, HAP1, YLR257W, GSY2, DCS1, MCM5, EXG1, HRI1, YLR302C, MET17, SPH1, REC102, YLR345W,
DIC1, LUG1, NMD4, GRX8, PSY3, NAM2, CST9, VPS33, BDF1, BLS1, VPS36, ATG23, CAR2, SST2, PDP3, MSC1, NAB6, BUL2, COQ5, TSL1, AIM33, YML083C, SML1, CYB2, AIM32,
YMD8, YOX1, YML018C, RAD33, VRL1, ADI1, ANY1, ERG5, SPO20, MSS1, RSF1, EIS1, MSN2, KAR5, AVO2, MOT3, TVP18, VPS20, CTF18, YMR090W, YMR103C, YPK2, PGM2, MYO5, HFD1,
YMR114C, SPC24, SHH3, ASI1, REC114, PSO2, FDO1, LDO16, YMR155W, TPP1, ATG16, SPT21, CTL1, RGM1, ADD37, GCV2, YMR196W, VTI1, CIK1, FUS2, GAD1, YMR253C, ROY1, YMR262W, YMR265C,
PRM15, ATR2, YKU70, DYN3, ATM1, FKS3, YMR316C-B, RIM21, MSB3, PCL1, PRM1, MET2, SIP3, FOL1, NRD1, MPA43, ZWF1, YTP1, CNM67, VID27, MER1, SLZ1, DUG3, PSD1, ASI2,
YNL115C, INP52, PHO23, APP1, YNL092W, PMS1, EOS1, MSK1, MTQ1, SSN8, HEF3, YNL011C, PET8, ATO2, COQ2, AGA1, FPK1, YNR061C, AAD15, BDS1, YOL163W, YOL162W, CSS3, FRE7, BSC6,
HRT1, VPS68, SMF1, PTH4, MSB4, SHR5, INO4, YOL107W, COQ3, MSH2, YOL085C, ATG34, ATG19, MET22, MAM3, THI20, MSE1, IFM1, TOS7, ESC8, HRD1, CSI2, PHO80, DNL4, ROD1,
YOR019W, DDL1, HST3, DFG16, HMS1, EXO1, AKR2, SHE4, PEP12, RSB1, VHS3, ASE1, YNG1, MSA1, SKI7, DIA2, YOR097C, PIN2, TFC7, RGA1, VPS17, SIA1, ATG40, PDR5, PNS1,
DCS2, MPC54, DCI1, FYV12, GSP2, YOR186W, PTP2, ISU2, MOD5, RIM20, YOR292C, MBF1, RRG7, MRS2, MEK1, PDE2, SCP1, ALD4, ATF1, RDR1, FRE3, FRE5, PHR1, YOR389W, FEX1,
ERR2, FEX2, YPL277C, SAM3, PBI1, THI21, YPL257W, ENV7, GRE1, FMP40, YPL216W, HRR25, TPK2, OXR1, UIP4, MRX4, ATG29, MLH3, YPL162C, BEM4, PEP4, RAD53, PPT2, COX11, RNY1,
HOS3, EEB1, LCL1, LEE1, KTR6, VPS16, MET31, CTF19, IRC15, HST2, NCR1, LSP1, ULA1, SNF8, HAL1, YPR014C, ATH1, SEC8, YPR064W, YPR078C, MRL1, NVJ2, GLD1, RGC1, URN1,
GPH1, MET16, NUT2, JIP5, YPR172W, CSA1, GDB1, AQY1, OPT2, YPR195C, ARR2, BDH1, GPB2, PEX22, FLC2, GIP4, FRT2, CYS3, SWD1, DFP1, MRX3, ATG8, PRX1, YEL1, SEC17,
ERD2, YBL029W, RRN10, MCM2, YBR012C, GAL7, POA1, CHS3, SCO2, EDS1, SCO1, CST26, RFS1, YBR053C, MRX18, MUM2, NRG2, ALG14, YBR071W, HSP26, ECM8, SLM4, TOK1, EXO70, YJL070C,
BNA3, YHC3, IKS1, IRC8, GYP6, MAD2, NFT1, CSH1, GIP2, YMR008C-A, YJR107C-A, YIL082W

RNA-seq analysis - WT vs TF Deletion (indirect evidence; Srinivasan 2020, PMID 33378328). Strain CEN.PK. Condition: Cells were cultivated at 30°C in deWned yeast media (Difco) supplemented with amino acids and ethanol (3%) or glucose (2%) as carbon sources. Genes negatively regulated (1507):
PHO3, IML3, TKL2, TEF2, SHE3, BMT2, MAK5, SUP45, TBS1, RPB5, CNS1, SLI15, AMN1, IFA38, EXO5, SMY2, SWD3, DTR1, SMP1, YPC1, PCH2, GDT1, RPL21A, YBR197C, TAF5,
MCM7, AME1, YBR220C, AAG1, ERT1, YBR242W, RRT2, ENP1, YBR259W, REI1, BIT2, EFM2, SSH1, YBR287W, BSD2, CTP1, YBR292C, VBA2, SUL1, PCA1, PHO89, YBR300C, KRR1, SPB1, SRO9,
GFD2, RRP7, BIK1, FUS1, DCC1, GBP2, SGF29, LDB16, CIT2, RBP95, YCR025C, RHB1, FEN2, RPS14A, SNT1, ELO2, RRP43, PHO87, BUD5, TAF2, YCR043C, RRT12, BUD23, ARE1, ACL1,
CTR86, PWP2, RAD18, RSA4, SSK22, YCR087C-A, YCR090C, MSH3, OCA4, YCR102C, YDL241W, YPD1, BRE4, SSB1, NOP6, NHP2, GLE1, HEM3, TRM8, RBS1, YDL186W, DLD1, NRP1, CLB3, MSH5,
SAS10, RPC53, NOP14, RGT2, SRF1, RPP1B, YDL129W, PCL2, UBP1, NUP84, TRM3, RRP42, YDL109C, RAM1, ASM4, LUC7, RPS16B, RPP1A, VAM6, RPL31A, BRE1, AHK1, SYO1, TSR1, LHP1,
STP4, SIT4, PRP11, SIR2, PRM7, BSC1, PUS9, DBP10, NOP1, SLX5, PTC1, NHP10, RAD57, SOK1, RPL4B, KCS1, DAS2, FAL1, SES1, FYV1, RPS11A, NSI1, YDR042C, NRG1, RPC11,
HEM12, VMS1, DET1, DBF4, CDC34, MAK21, LCB2, RPS13, IPT1, SNF11, PPH3, SED1, PDC2, STN1, RRP8, AFR1, RRP1, RLI1, GIS1, ARX1, STE5, FOB1, ALT2, APC4, VBA4,
TRM1, DPB4, MRX16, RGP1, MKC7, GIR2, ENT5, RPA14, YDR157W, ACL4, TRM82, SUP35, HMO1, SCC2, ATC1, UPS3, RVB1, HST4, RKM2, UME6, MSS4, YDR209C, GCD6, UPC2, YDR222W,
PCF11, HEM1, RTN1, PRP42, SNU56, MNN10, YDR249C, CTA1, HEL2, CIA1, TLD1, RRP45, ZIP1, HRQ1, SSD1, SUR2, BFR2, PRO1, GIC2, TFB1, ASP1, UTP4, YSP2, GPI8, RQC1,
MRX8, FCF1, SBE2, BCP1, CDC40, ESF1, DXO1, RPP2B, EFT2, SAC7, SXM1, UTP5, HPT1, RPB7, STE14, RRP17, YDR415C, SYF1, RPL12B, RAD30, HKR1, SIP1, TIF35, APT2, RPS17B,
ADA2, UTP6, GUK1, HEH2, PFA5, RMT2, RPL27B, TRS31, SLD5, PUF6, RPL37B, PLM2, GNP1, YDR514C, URC2, SPS2, AGE1, STL1, PAD1, PAU10, RMD6, DLD3, POL5, TCA17, GTA1,
UTR2, ANP1, HYP2, MCM3, ECM10, SNU13, YEL023C, GEA2, URA3, MMS21, EAF5, EDC3, YEA4, NOP16, YND1, NUG1, NTF2, FAA2, GCD11, MIG3, ARB1, TPA1, FCY21, ICL1, UTP7,
DOT6, PRS2, RPS8B, FLO8, KAP123, TMN3, BOI2, SPR6, SHO1, NSA2, LCP5, COM2, RPS26B, PMD1, YER137C, EMP65, UBP5, FTR1, SPT15, MYG1, COG3, PAB1, BCK2, CCA1, RAD3,
RAD24, GRX4, ECM32, ISC10, YER186C, AAD6, ALR2, MOB2, HAC1, GYP8, STE2, EPL1, BUD27, FRS2, SPB4, DEG1, LOC1, NIC96, SAD1, GCN20, CDC14, RRT5, YFR035C, ADH4, ZRT1,
ZIP2, BRR6, RAI1, YGL230C, NCS6, MIG2, POX1, MCM6, GCN1, HOS2, IME4, TOS3, MPT5, YGL176C, ROK1, SPO74, SUA5, CUP2, SUT1, AIM14, CDC43, NUT1, RPL9A, ROG1, YGL140C,
MRM2, RPL1B, PCL10, MON1, RPS2, PRP43, CDC20, SLD3, NSA1, RPL28, YGK1, LSG1, NUP145, YGL088W, DBP3, AFT1, RPB9, PUS2, ERV14, TYW3, RIM8, YGL039W, OCH1, VIR1, RPL24A,
CGR1, ATE1, KAP122, PEX31, PRP18, SNU71, THG1, IMO32, TIM21, YGR035C, CAX4, KSS1, SCM4, YGR051C, YGR054W, RSC1, SPT4, ART5, ENV11, UPF3, SLX9, GCD2, NNF2, UTP22, PRP31,
DRN1, RRP46, ASK10, NOP7, YGR117C, COG2, YGR122W, PPT1, VSB1, UTP8, CAF130, YGR139W, ENP2, RPL24B, MTR3, NSR1, TIF4631, YGR164W, TRS65, RBG2, ERG1, ATF2, SKI6, YPP1, ELP2,
MVB12, YGR210C, RTA1, GPI1, CRM1, BNS1, YHB1, YAP1802, MPC3, SDA1, MGA1, RIE1, NOP19, GCN5, TNA1, MES1, EFG1, PXR1, UPA1, YHL042W, ARN1, EFM1, RPL8A, GUT1, OCA5,
YHL026C, SNF6, OPI1, YHL017W, DUR3, RPS20, PRS3, STE20, SHU1, LEU5, TCD1, GPA1, ERG11, RPL27A, SPO13, RPS27B, YHR022C, VMA16, SLT2, RRM3, ERC1, YHR033W, BRL1, BCD1, SRB2,
DDE1, YHK8, CIC1, RPP1, SSZ1, RRP3, SSF1, DYS1, RRP4, TRM5, ERG7, NMD2, IRE1, LRP1, STE12, IPI1, RPF1, GAR1, HXT4, HXT1, GEP4, DMA1, NDT80, FUR1, YHR131C,
NSG1, WSS1, SPL2, RPL42B, CHS7, DSE2, DCD1, IMP3, SKG6, MTC6, THP2, DBP8, NMD3, ROF1, IKI1, PTH1, EGD2, UTP9, RIX1, YHR213W, SMU2, SLN1, SSL2, REV7, RPL16A,
CSM2, MET18, RRT14, POG1, QDR2, QDR1, PRM5, NUP159, POR2, HPM1, SHQ1, DPH1, BMT5, UTP25, ICE2, KTR7, SDS3, MNT3, FAA3, YIL001W, STS1, SQT1, YVH1, DAL7, MGA2,
NRE1, LAA1, PHO90, UBP12, YJL193W, SOP4, RPS22A, RPL39, MNN5, PFD1, ATG27, RPL17B, SWI3, TOH1, ASG7, SET2, HAL5, TPK1, JJJ2, PIR5, HSP150, DAS1, RPA34, SFH5, TIF2,
LCB3, MRS3, GCD14, ALB1, PHO86, NCA3, UTP10, PRM10, IME2, SET4, LSB6, CHS6, SAP185, YJL027C, RRN7, TPH3, RPC17, NOP9, CTK2, SYS1, MPP10, MRX12, SAG1, MET3, MDE1,
URB2, ANB1, YJR056C, APS2, MNN14, RPA12, RFC2, LIA1, NPA3, FIP1, IME1, RPL43B, SFC1, JJJ3, ADO1, YJR115W, JHD2, RPS5, YJR124C, RSF2, EFM3, NMD5, IPA1, MPH3, FRE2,
JEN1, URA1, SAC1, STE6, LOS1, DPH2, PXA2, FAT3, MTR2, LOT5, PRS1, RPL17A, COY1, LST4, TPO5, SNU114, EBP2, TPK3, KDX1, RPS27A, SRP102, RPC25, LTV1, RMA1, SHE2,
RRN3, HAP4, AAT1, UTP11, YJU2, MBR1, RRP14, TEF4, SMY1, DHR2, PSG1, AAN1, MUD2, NUP100, MSN4, TMA19, ASK1, SFK1, ANR2, PHD1, TTI1, IXR1, TFA1, TCD2, MAK11,
SPT23, RAM2, SWD2, URB1, MRT4, RPL14A, AUR1, MET14, FOX2, HEL1, RQT4, DBP7, RPC37, GCN3, KAE1, UTH1, SHB17, NAP1, TRM2, TIF1, UTP30, LAS1, SIS2, YKR075C, TRZ1,
RPF2, NUP133, PRP16, OMA1, SRP40, PTR2, RPL40B, PCK1, MHT1, AQY2, FRE6, FPS1, ATG10, ENT4, PRP19, GRC3, RIX7, TPO1, YEH1, SOF1, DRS1, NOC3, CMS1, SSK1, NSE1,
RLP24, PPR1, PML1, MEU1, POM34, YEH2, SDO1, RSC58, YLR046C, FRE8, FCF2, IES3, SPT8, ERG3, MNL2, REX2, FRS1, RPL22A, BMT6, SND2, FYV7, RGR1, RFU1, BUD20, RPL10,
BOS1, EMP70, GEP5, GIS3, IOC2, KIN2, CHA4, SEN2, REA1, YLR108C, MSL5, YPS3, DIP2, ZRT2, ACE2, SLX4, NHA1, RRN5, DPH6, SPE4, STM1, PUS5, SEC10, RPS31, DPH5,
CBF5, RPL37A, EMG1, SKG3, NCW2, PWP1, NOP56, HMX1, CLB4, CRR1, FRE1, CDC123, RSA3, UTP13, UCC1, YLR225C, ADY4, ECM22, FAR10, GPN3, MAP1, YEF3, NDL1, HAP1, RED1,
NEJ1, PDR8, MCM5, DBP9, YSH1, YLR287C, RPS30A, MEC3, GCD7, GSP1, YLR297W, STT4, EST2, MMS22, NMA1, REC102, JIP3, SGD1, RPP0, SPO77, FKS1, GAS2, RPL26A, KAP95, DCR2,
NMD4, GRX8, YLR365W, RPS22B, ELO3, STP3, FBP1, IKI3, VPS33, AFG2, BDF1, DUS3, SFP1, SEI1, DUS4, RPL31B, GAG1, UTP21, VIP1, BER1, INA1, PUN1, VPS36, CDC73, YLR419W,
SEN1, TSR2, ECM30, DIF1, RPS1A, SIR3, NGK1, RPL6B, FPR4, LEU3, SST2, ERG13, PGA3, YML122C, VAN1, TAF8, DAT1, BUL2, YML108W, PML39, URA5, NUP188, CAC2, ARG81, UTP14,
RPM2, UFO1, YML082W, TDA9, DUS1, BET5, HMG1, RPL6A, COG8, ERV41, SMA2, TEM1, RPS1B, MFT1, NTE1, SML1, CYB2, GAL80, PRP39, NSE5, APT1, OST6, YML018C, PPZ1, TRM9,
RAD33, GIS4, TRM12, CDC5, TAF4, ADI1, SEC59, BUD22, ERG5, SOK2, HOF1, RCH1, MSN2, ARG80, MCM1, ERB1, BUB2, AAC1, FET3, RNA14, AVO2, NAT4, MOT3, VBA1, NPL6,
UTP15, LAF1, YMR103C, YPK2, MYO5, SPC24, SHH3, RPL15B, YMR122C, PKR1, EPO1, ECM16, POM152, RRB1, JLP2, ERG29, RPS16A, NDE1, TIF34, LDO45, HLJ1, EAR1, HOT1, MMT1, RTP1,
GYL1, RPL36A, ERG2, ERG12, YMR209C, EFR3, GUA1, TRS130, ERG8, FMP42, FSH2, UBP8, RRP5, RNA1, DFG5, RNT1, CUS1, YHM2, ZRC1, TRM732, TIF11, SAP30, YMR265C, RSN1, TMA23,
SCS7, FCP1, CAT8, RIT1, NGL2, HAS1, LCB1, ATM1, SCW10, PSE1, NIP1, UPA2, ELP6, DIA1, FET4, YMR320W, PFA3, EMW1, KRI1, RPS19B, RPL18B, TRF5, CLA4, RIM21, PUS4,
CAF40, POP3, ERG24, MET2, ALP1, BSC4, LYP1, PDR17, ORC5, FOL1, RTC4, RPA49, SUI1, KEX2, SIN4, CSL4, JJJ1, CNM67, SQS1, SSU72, MER1, PSY2, GCR2, CHS1, DUG3,
YNL190W, SWT21, UBP10, IPI3, RPS3, NOP13, IBD2, RIA1, CBK1, PGA1, GIM3, INN1, RPC31, ALF1, AAH1, THO2, KRE33, NCS2, MLS1, RPC19, DBP2, CYB5, NOP15, INP52, RPS7B,
EOS1, MKS1, IMP4, MLF3, FKH2, RPL9B, GCD10, NOP2, OCA2, MSG5, COX5A, BOP3, GPI15, BCL1, SIW14, KTR5, CRZ1, EFM6, FAP1, RCM1, HDA1, ARK1, IDP3, PET8, RLP7,
DOM34, CIT1, URK1, PHO91, YNR014W, SMM1, ARE2, YNR021W, MPP6, SEC12, BUD17, CPR8, ZNG1, DBP6, ZRG17, MVD1, AGA1, TRM112, YNR048W, ESF2, HOL1, PUL4, YNR065C, SPT20, PSF3,
NOP8, RRP40, PPM2, CDC33, BSC6, PFK27, GAS4, ALR1, YGK3, RPL25, MDH2, TRM13, TRM11, HRP1, PAP2, WSC3, SDD3, RFC4, TRM10, YPQ1, REX4, BRX1, MDM20, THP1, RIB2,
PRS5, YOL057W, SPE2, NTG2, NOP12, RPS15, RPP2A, YOL029C, YAP7, TSR4, DIS3, TAT2, CMK2, IRC10, YOL014W, HRD1, PLB3, RCL1, IZH2, PHO80, RRP6, YSP3, UTP23, TSR3, TIR4,
TIR2, YOR012W, HST3, HMS1, EXO1, AKR2, HIR2, DBP5, STD1, ETT1, NOB1, ASE1, SLD7, YOR062C, RPL3, YNG1, ALG8, GYP1, SKI7, RTS2, BUD21, ATX2, DIA2, TGL5, TMA46,
ECM3, ARF3, RKI1, RPS7A, YOR097C, NUP1, RAS1, PIN2, VAM3, RGS2, CEX1, RPO31, RTC5, RIO1, RGA1, AFI1, EFT1, SIA1, THI80, PNO1, PDR5, SLP1, MTR10, YRR1, SWT1,
GLN4, MED4, DCI1, NOC2, RET1, PTP2, STE4, SPR2, RFC1, STE13, RPB8, MKK1, RPL33B, YOR238W, SSP2, PUS7, ESA1, ENV9, TMA16, SEC63, GCD1, GPN2, DSE3, PAC1, VPH1,
FSF1, YTM1, TPO4, MOD5, CAF20, PLP2, RRP36, YPK9, RRS1, YOR296W, BUD7, ISW2, RRG7, MCH5, SLY41, NOP58, SPS4, SFG1, FAA1, SNC2, PDR10, YOR338W, RPA43, RPA190, YOR342C,
YOR343C, TYE7, REV1, CIN1, MEK1, SOG2, GDS1, VTS1, PDE2, PRT1, RPS12, NDD1, ATF1, AMF1, FRE3, FIT3, YOR385W, YOR389W, FEX1, FEX2, DIM1, KEL3, APM1, HFI1, RPL36B,
GAL4, RBD2, YPL245W, HUT1, SRP68, IQG1, YAR1, SUI3, RVB2, NSL1, NEW1, FLC1, RPL1A, BMS1, NIP7, TYW1, HRR25, YIG1, CSM4, APL5, RSA1, PRM3, GUP2, RTT10, CTI6,
PPQ1, TRE1, NIP100, MEX67, YPL162C, PRM4, PPT2, NOP53, POC4, RPL33A, RPL5, NAN1, KAP120, TFB2, PEX25, YPL108W, SYH1, ELP4, EEB1, NOG1, PDR12, MNN9, DIG1, NOP4, SSN3,
MRX11, MET31, EGD1, SVL3, TRM44, SKS1, YPL025C, RMI1, MET12, VTC3, SWI1, RRP12, TAF3, HAT1, SUT2, RPA135, YPR014C, TIF6, MCM4, ATP20, YPR027C, TIF5, THP3, MCM16, MAK3,
SMK1, ARO7, FCY1, YPR063C, YPR064W, ROX1, SPE3, MED1, YPR071W, YPR078C, MRL1, TEF1, SUA7, RDS3, SYT1, SNT309, RPC40, MRD1, ALE2, HOB2, MRI1, CLB2, THI22, AXL1, NAT3,
RRP9, RRP15, NOC4, SUE1, URN1, TDA6, TIF3, JIP5, PZF1, RPC82, BIO6, ECM1, CNE1, FLC2, PTA1, CDC24, CLN3, RBG1, POP5, PRP45, MYO4, MAK16, FUN26, ATS1, FUN30,
EFB1, NUP60, SWD1, BUD14, YAT1, MRX3, ROX3, RPL32, AVT5, RPL23A, BOI1, CDC27, ALG3, YBL081W, NUP170, SSA3, AAR2, RPS8A, YBL071C, AST1, PRS4, UBP13, SEF1, SKT5, YEL1,
YBL055C, PIN4, FUI1, URA7, YBL028C, RRN10, NCL1, MCM2, RFT1, RRN6, LDB7, UTP20, RER2, GPI18, RCR1, KAP104, GAL10, GAL1, FUR4, CHS3, OLA1, RKM3, RPL4A, HMT1, RPS11B,
PRP6, MUM2, ORC2, TRM7, NRG2, TAT1, PFF1, RPG1, TEC1, MIS1, RFC5, KHA1, DPB11, EXO70, IML2, PRY3, ICS3, NET1, UTP18, NUP82, IRC8, MTR4, GYP6, HCA4, VPS53,
YKR104W, SDC25, YSF3, ADF1, YER145C-A, YMR008C-A, YIL082W

RNA-seq analysis - WT vs TF Deletion (indirect evidence; Srinivasan 2020, PMID 33378328). Strain CEN.PK. Condition: YPD grown cells were pelleted and washed once with MM. Washed cells were shifted to MM+Met media and cells remained in this medium for ~1 hr. Transcription factor gene deletion. Genes negatively regulated (1507):
PHO3, IML3, TKL2, TEF2, SHE3, BMT2, MAK5, SUP45, TBS1, RPB5, CNS1, SLI15, AMN1, IFA38, EXO5, SMY2, SWD3, DTR1, SMP1, YPC1, PCH2, GDT1, RPL21A, YBR197C, TAF5,
MCM7, AME1, YBR220C, AAG1, ERT1, YBR242W, RRT2, ENP1, YBR259W, REI1, BIT2, EFM2, SSH1, YBR287W, BSD2, CTP1, YBR292C, VBA2, SUL1, PCA1, PHO89, YBR300C, KRR1, SPB1, SRO9,
GFD2, RRP7, BIK1, FUS1, DCC1, GBP2, SGF29, LDB16, CIT2, RBP95, YCR025C, RHB1, FEN2, RPS14A, SNT1, ELO2, RRP43, PHO87, BUD5, TAF2, YCR043C, RRT12, BUD23, ARE1, ACL1,
CTR86, PWP2, RAD18, RSA4, SSK22, YCR087C-A, YCR090C, MSH3, OCA4, YCR102C, YDL241W, YPD1, BRE4, SSB1, NOP6, NHP2, GLE1, HEM3, TRM8, RBS1, YDL186W, DLD1, NRP1, CLB3, MSH5,
SAS10, RPC53, NOP14, RGT2, SRF1, RPP1B, YDL129W, PCL2, UBP1, NUP84, TRM3, RRP42, YDL109C, RAM1, ASM4, LUC7, RPS16B, RPP1A, VAM6, RPL31A, BRE1, AHK1, SYO1, TSR1, LHP1,
STP4, SIT4, PRP11, SIR2, PRM7, BSC1, PUS9, DBP10, NOP1, SLX5, PTC1, NHP10, RAD57, SOK1, RPL4B, KCS1, DAS2, FAL1, SES1, FYV1, RPS11A, NSI1, YDR042C, NRG1, RPC11,
HEM12, VMS1, DET1, DBF4, CDC34, MAK21, LCB2, RPS13, IPT1, SNF11, PPH3, SED1, PDC2, STN1, RRP8, AFR1, RRP1, RLI1, GIS1, ARX1, STE5, FOB1, ALT2, APC4, VBA4,
TRM1, DPB4, MRX16, RGP1, MKC7, GIR2, ENT5, RPA14, YDR157W, ACL4, TRM82, SUP35, HMO1, SCC2, ATC1, UPS3, RVB1, HST4, RKM2, UME6, MSS4, YDR209C, GCD6, UPC2, YDR222W,
PCF11, HEM1, RTN1, PRP42, SNU56, MNN10, YDR249C, CTA1, HEL2, CIA1, TLD1, RRP45, ZIP1, HRQ1, SSD1, SUR2, BFR2, PRO1, GIC2, TFB1, ASP1, UTP4, YSP2, GPI8, RQC1,
MRX8, FCF1, SBE2, BCP1, CDC40, ESF1, DXO1, RPP2B, EFT2, SAC7, SXM1, UTP5, HPT1, RPB7, STE14, RRP17, YDR415C, SYF1, RPL12B, RAD30, HKR1, SIP1, TIF35, APT2, RPS17B,
ADA2, UTP6, GUK1, HEH2, PFA5, RMT2, RPL27B, TRS31, SLD5, PUF6, RPL37B, PLM2, GNP1, YDR514C, URC2, SPS2, AGE1, STL1, PAD1, PAU10, RMD6, DLD3, POL5, TCA17, GTA1,
UTR2, ANP1, HYP2, MCM3, ECM10, SNU13, YEL023C, GEA2, URA3, MMS21, EAF5, EDC3, YEA4, NOP16, YND1, NUG1, NTF2, FAA2, GCD11, MIG3, ARB1, TPA1, FCY21, ICL1, UTP7,
DOT6, PRS2, RPS8B, FLO8, KAP123, TMN3, BOI2, SPR6, SHO1, NSA2, LCP5, COM2, RPS26B, PMD1, YER137C, EMP65, UBP5, FTR1, SPT15, MYG1, COG3, PAB1, BCK2, CCA1, RAD3,
RAD24, GRX4, ECM32, ISC10, YER186C, AAD6, ALR2, MOB2, HAC1, GYP8, STE2, EPL1, BUD27, FRS2, SPB4, DEG1, LOC1, NIC96, SAD1, GCN20, CDC14, RRT5, YFR035C, ADH4, ZRT1,
ZIP2, BRR6, RAI1, YGL230C, NCS6, MIG2, POX1, MCM6, GCN1, HOS2, IME4, TOS3, MPT5, YGL176C, ROK1, SPO74, SUA5, CUP2, SUT1, AIM14, CDC43, NUT1, RPL9A, ROG1, YGL140C,
MRM2, RPL1B, PCL10, MON1, RPS2, PRP43, CDC20, SLD3, NSA1, RPL28, YGK1, LSG1, NUP145, YGL088W, DBP3, AFT1, RPB9, PUS2, ERV14, TYW3, RIM8, YGL039W, OCH1, VIR1, RPL24A,
CGR1, ATE1, KAP122, PEX31, PRP18, SNU71, THG1, IMO32, TIM21, YGR035C, CAX4, KSS1, SCM4, YGR051C, YGR054W, RSC1, SPT4, ART5, ENV11, UPF3, SLX9, GCD2, NNF2, UTP22, PRP31,
DRN1, RRP46, ASK10, NOP7, YGR117C, COG2, YGR122W, PPT1, VSB1, UTP8, CAF130, YGR139W, ENP2, RPL24B, MTR3, NSR1, TIF4631, YGR164W, TRS65, RBG2, ERG1, ATF2, SKI6, YPP1, ELP2,
MVB12, YGR210C, RTA1, GPI1, CRM1, BNS1, YHB1, YAP1802, MPC3, SDA1, MGA1, RIE1, NOP19, GCN5, TNA1, MES1, EFG1, PXR1, UPA1, YHL042W, ARN1, EFM1, RPL8A, GUT1, OCA5,
YHL026C, SNF6, OPI1, YHL017W, DUR3, RPS20, PRS3, STE20, SHU1, LEU5, TCD1, GPA1, ERG11, RPL27A, SPO13, RPS27B, YHR022C, VMA16, SLT2, RRM3, ERC1, YHR033W, BRL1, BCD1, SRB2,
DDE1, YHK8, CIC1, RPP1, SSZ1, RRP3, SSF1, DYS1, RRP4, TRM5, ERG7, NMD2, IRE1, LRP1, STE12, IPI1, RPF1, GAR1, HXT4, HXT1, GEP4, DMA1, NDT80, FUR1, YHR131C,
NSG1, WSS1, SPL2, RPL42B, CHS7, DSE2, DCD1, IMP3, SKG6, MTC6, THP2, DBP8, NMD3, ROF1, IKI1, PTH1, EGD2, UTP9, RIX1, YHR213W, SMU2, SLN1, SSL2, REV7, RPL16A,
CSM2, MET18, RRT14, POG1, QDR2, QDR1, PRM5, NUP159, POR2, HPM1, SHQ1, DPH1, BMT5, UTP25, ICE2, KTR7, SDS3, MNT3, FAA3, YIL001W, STS1, SQT1, YVH1, DAL7, MGA2,
NRE1, LAA1, PHO90, UBP12, YJL193W, SOP4, RPS22A, RPL39, MNN5, PFD1, ATG27, RPL17B, SWI3, TOH1, ASG7, SET2, HAL5, TPK1, JJJ2, PIR5, HSP150, DAS1, RPA34, SFH5, TIF2,
LCB3, MRS3, GCD14, ALB1, PHO86, NCA3, UTP10, PRM10, IME2, SET4, LSB6, CHS6, SAP185, YJL027C, RRN7, TPH3, RPC17, NOP9, CTK2, SYS1, MPP10, MRX12, SAG1, MET3, MDE1,
URB2, ANB1, YJR056C, APS2, MNN14, RPA12, RFC2, LIA1, NPA3, FIP1, IME1, RPL43B, SFC1, JJJ3, ADO1, YJR115W, JHD2, RPS5, YJR124C, RSF2, EFM3, NMD5, IPA1, MPH3, FRE2,
JEN1, URA1, SAC1, STE6, LOS1, DPH2, PXA2, FAT3, MTR2, LOT5, PRS1, RPL17A, COY1, LST4, TPO5, SNU114, EBP2, TPK3, KDX1, RPS27A, SRP102, RPC25, LTV1, RMA1, SHE2,
RRN3, HAP4, AAT1, UTP11, YJU2, MBR1, RRP14, TEF4, SMY1, DHR2, PSG1, AAN1, MUD2, NUP100, MSN4, TMA19, ASK1, SFK1, ANR2, PHD1, TTI1, IXR1, TFA1, TCD2, MAK11,
SPT23, RAM2, SWD2, URB1, MRT4, RPL14A, AUR1, MET14, FOX2, HEL1, RQT4, DBP7, RPC37, GCN3, KAE1, UTH1, SHB17, NAP1, TRM2, TIF1, UTP30, LAS1, SIS2, YKR075C, TRZ1,
RPF2, NUP133, PRP16, OMA1, SRP40, PTR2, RPL40B, PCK1, MHT1, AQY2, FRE6, FPS1, ATG10, ENT4, PRP19, GRC3, RIX7, TPO1, YEH1, SOF1, DRS1, NOC3, CMS1, SSK1, NSE1,
RLP24, PPR1, PML1, MEU1, POM34, YEH2, SDO1, RSC58, YLR046C, FRE8, FCF2, IES3, SPT8, ERG3, MNL2, REX2, FRS1, RPL22A, BMT6, SND2, FYV7, RGR1, RFU1, BUD20, RPL10,
BOS1, EMP70, GEP5, GIS3, IOC2, KIN2, CHA4, SEN2, REA1, YLR108C, MSL5, YPS3, DIP2, ZRT2, ACE2, SLX4, NHA1, RRN5, DPH6, SPE4, STM1, PUS5, SEC10, RPS31, DPH5,
CBF5, RPL37A, EMG1, SKG3, NCW2, PWP1, NOP56, HMX1, CLB4, CRR1, FRE1, CDC123, RSA3, UTP13, UCC1, YLR225C, ADY4, ECM22, FAR10, GPN3, MAP1, YEF3, NDL1, HAP1, RED1,
NEJ1, PDR8, MCM5, DBP9, YSH1, YLR287C, RPS30A, MEC3, GCD7, GSP1, YLR297W, STT4, EST2, MMS22, NMA1, REC102, JIP3, SGD1, RPP0, SPO77, FKS1, GAS2, RPL26A, KAP95, DCR2,
NMD4, GRX8, YLR365W, RPS22B, ELO3, STP3, FBP1, IKI3, VPS33, AFG2, BDF1, DUS3, SFP1, SEI1, DUS4, RPL31B, GAG1, UTP21, VIP1, BER1, INA1, PUN1, VPS36, CDC73, YLR419W,
SEN1, TSR2, ECM30, DIF1, RPS1A, SIR3, NGK1, RPL6B, FPR4, LEU3, SST2, ERG13, PGA3, YML122C, VAN1, TAF8, DAT1, BUL2, YML108W, PML39, URA5, NUP188, CAC2, ARG81, UTP14,
RPM2, UFO1, YML082W, TDA9, DUS1, BET5, HMG1, RPL6A, COG8, ERV41, SMA2, TEM1, RPS1B, MFT1, NTE1, SML1, CYB2, GAL80, PRP39, NSE5, APT1, OST6, YML018C, PPZ1, TRM9,
RAD33, GIS4, TRM12, CDC5, TAF4, ADI1, SEC59, BUD22, ERG5, SOK2, HOF1, RCH1, MSN2, ARG80, MCM1, ERB1, BUB2, AAC1, FET3, RNA14, AVO2, NAT4, MOT3, VBA1, NPL6,
UTP15, LAF1, YMR103C, YPK2, MYO5, SPC24, SHH3, RPL15B, YMR122C, PKR1, EPO1, ECM16, POM152, RRB1, JLP2, ERG29, RPS16A, NDE1, TIF34, LDO45, HLJ1, EAR1, HOT1, MMT1, RTP1,
GYL1, RPL36A, ERG2, ERG12, YMR209C, EFR3, GUA1, TRS130, ERG8, FMP42, FSH2, UBP8, RRP5, RNA1, DFG5, RNT1, CUS1, YHM2, ZRC1, TRM732, TIF11, SAP30, YMR265C, RSN1, TMA23,

Systematic name: YEL009C
Product: amino acid starvation-responsive transcription factor GCN4
